Pathway figure: Single drug simulation result on T2D model
Paper: Rule-based multi-scale simulation for drug effect pathway analysis. Woochang Hwang, et al. BMC Med Inform Decis Mak. 2013;13(Suppl 1):S4-S4. PMC3618249, F2
Text mining of the figure suggests these Homo sapiens genes: PPARG, IRS2, GRB14, INSR, PDK1, CBL, AGRP, IRS1, SHC1, SOS1, PTPN11, GRB2, HRAS

Caption: Single drug simulation result on T2D model. Metformin drug effect pathway on T2D model.
